asoxime chloride
Sus scrofa, Comparative Toxicogenomics Database, MeSH C022870

Asoxime chloride results in decreased activity of protein:
- MAOA, MAOB (PMID 21195145)

Interactions in context:
- asoxime chloride inhibits the reaction [Paraoxon results in decreased activity of ACHE protein] (PMID 19428926, 20156534, 20971170)
- asoxime chloride inhibits the reaction [Sarin results in decreased activity of ACHE protein] (PMID 16021679, 19428926, 20156534)
